EC 2.3.1.B41: protein-long-chain fatty-acyl-lysine deacylase (NAD+) (BRENDA) (part 1 of 5)
Reaction: NAD+ + [protein]-N6-palmitoyl-L-lysine = nicotinamide + [protein]-L-lysine + 2'-O-palmitoyl-ADP ribose
Class: Transferases > Acyltransferases > Transferring groups other than aminoacyl groups
Synonyms: ADP-ribosyl transferase, chromatin deacylase, deacetylase sirtuin 6, deacylase, histone deacetylase, histone deacetylase sirtuin 6, More, NAD+-dependent deacylase, NAD+-dependent histone deacetylase, NAD+-dependent lysine deacylase, NAD-dependent protein deacetylase, NAD-dependent protein deacetylase sirtuin-6, nicotinamide adenine dinucleotide-dependent deacetylase, nicotinamide adenine dinucleotide-dependent histone deacetylase, protein-long-chain fatty-acyl-lysine deacylase, Sir2A, Sir2Af2, SIRT6, Sirt6 deacetylase, SIRT6 deacylase, sirtuin 6, sirtuin-6, Sirtuin6

Protein:
- Homo sapiens [Han 2019]
- cobB2 (O30124); Archaeoglobus fulgidus [Avalos 2005, Fischer 2012, Ringel 2014]
- Q4FZY2; Rattus norvegicus [Tian 2015]
- Sir2A (Q8IE47); Plasmodium falciparum, Plasmodium falciparum isolate 3D7 [Zhu 2012, Merrick 2007]
- SIRT6 (A5D7K6) (Qinchuan calf cattle); Bos taurus [Hong 2020]
- Sirt6 (P59941); Mus musculus, Mus musculus C57BL/6 [Ming 2014, Jedrusik-Bode 2013, Cardinale 2015, Piao 2013, Hwang 2015, Maksin-Matveev 2015, Etchegaray 2015, Cui 2017, Sun 2019, Kaluski 2017, Ferrer 2018, Fan 2019, Chang 2020, Samant 2017]
- Sirt6 (P59941) (Apoe-/- mice, Tie2-Cre mice, and SIRT6-floxed (SIRT6flox/flox) mice); Mus musculus [Jin 2020]
- SIRT6 (Q8N6T7); Homo sapiens [Chen 2014, Liu 2014, Ming 2014, Kokkonen 2014, Wu 2014, Pan 2011, Feldman 2013, Jiang 2013, Gil 2013, Ardestani 2012, Silberman 2014, Cea 2016, Feng 2015, Rahnasto-Rilla 2016, Zhang 2015, Hu 2015, Zhang 2016, Tasselli 2016, Liu 2016, You 2017, Kaluski 2017, Pan 2016, Jin 2020, Sociali 2019a, Harlan 2019]
- SIRT6 (Q8N6T7); further papers [Garcia-Peterson 2017, Ferrer 2018, Fan 2019, Klein 2020, Zhang 2019, You 2018, Cai 2020, Sociali 2019b, Hu 2018, Chang 2020, Samant 2017, Gao 2018]

Reaction and mechanism:
- NAD+ + [protein]-N6-palmitoyl-L-lysine = nicotinamide + [protein]-L-lysine + 2'-O-palmitoyl-ADP ribose (the enzyme prefers long chain fatty acyl groups); Homo sapiens [Feldman 2013]

Natural substrates and products:
- SIRT6 deacetylates Beclin-1 in HCC cells; Homo sapiens [Han 2019]
- SIRT6 is a specific deacetylase for H3K9, see EC 2.3.1.286. It also deacetylates H3K56 and H3K18, as well as KAP1, CtIP, PGC-1alpha, TRF2, GCN5, SNF2H, and PKM2; Mus musculus [Chang 2020]
- SIRT6 is a specific deacetylase for H3K9, see EC 2.3.1.286. It also deacetylates H3K56 and H3K18, as well as KAP1, CtIP, PGC-1alpha, TRF2, GCN5, SNF2H, and PKM2, cf. EC 2.3.1.286; Homo sapiens [Chang 2020]
- acetylation of nicotinamide phosphoribosyltransferase, i.e. NAMPT, on residue K53 by SIRT6; Homo sapiens [Sociali 2019a]
- sirtuin6 performs H3K9 acetylation on histone H3, cf. EC 2.3.1.286; Homo sapiens [Sociali 2019b]
- the enzyme preferentially hydrolyzes long-chain fatty acyl groups over acetyl groups in vitro; Homo sapiens [Rahnasto-Rilla 2016]
- NAD+ + [histone 3]-N6-palmitoyl-L-lysine -> nicotinamide + [histone 3]-L-lysine + 2'-O-palmitoyl-ADP ribose; Homo sapiens [Rahnasto-Rilla 2016]
- NAD+ + [histone H3 peptide]-N6-acetyl-L-lysine18 -> nicotinamide + [histone H3 peptide]-L-lysine18 + 2'-O-acetyl-ADP-ribose; Homo sapiens [You 2017]
- NAD+ + [histone H3 peptide]-N6-acetyl-L-lysine9 -> nicotinamide + [histone H3 peptide]-L-lysine9 + 2'-O-acetyl-ADP-ribose; Homo sapiens [You 2017, Klein 2020]
- NAD+ + [histone H3]-N6-acetyl-L-lysine -> nicotinamide + [histone H3]-L-lysine + 2'-O-acetyl-ADP-ribose; Homo sapiens [Gil 2013]
- NAD+ + [histone H3]-N6-acetyl-L-lysine18 -> nicotinamide + [histone H3]-L-lysine + 2'-O-acetyl-ADP ribose; Homo sapiens [Tasselli 2016]
- NAD+ + [histone H3]-N6-acetyl-L-lysine56 -> nicotinamide + [histone H3]-L-lysine + 2'-O-acetyl-ADP ribose; Mus musculus [Etchegaray 2015]
- NAD+ + [histone H3]-N6-acetyl-L-lysine9 -> nicotinamide + [histone H3]-L-lysine + 2'-O-acetyl-ADP ribose; Mus musculus, Homo sapiens [Etchegaray 2015, Liu 2016]
- NAD+ + [histone H3]-N6-palmitoyl-L-lysine9 -> nicotinamide + [histone H3]-L-lysine + 2'-O-palmitoyl-ADP ribose; Homo sapiens [Cea 2016]
- NAD+ + [histone H4]-N6-acetyl-L-lysine -> nicotinamide + [histone H4]-L-lysine + 2'-O-acetyl-ADP-ribose; Homo sapiens [Gil 2013]
- NAD+ + [Per2]-N6-acetyl-L-lysine -> nicotinamide + [Per2]-L-lysine + 2'-O-acetyl-ADP ribose; Mus musculus [Sun 2019]
- NAD+ + [protein]-N6-palmitoyl-L-lysine -> nicotinamide + [protein]-L-lysine + 2'-O-palmitoyl-ADP ribose; Mus musculus, Homo sapiens, Bos taurus [Hwang 2015, Feng 2015, Hong 2020, Sun 2019, Sociali 2019a, Harlan 2019, Ferrer 2018, You 2018, Cai 2020, Han 2019, Sociali 2019b, Hu 2018, Chang 2020, Samant 2017]
- NAD+ + [TNF-alpha]-N6-palmitoyl-L-lysine -> nicotinamide + [TNF-alpha]-L-lysine + 2'-O-palmitoyl-ADP ribose; Homo sapiens, Mus musculus [Chang 2020]
- NAD+ + [tumor necrosis factor alpha]-N6-acyl-L-lysine20 -> nicotinamide + [tumor necrosis factor alpha]-L-lysine20 + 2'-O-acyl-ADP-ribose (SIRT6 promotes the secretion of tumor necrosis factor alpha by removing the fatty acyl modification on K19 and K20 of TNFalpha); Homo sapiens [Jiang 2013]

Substrates and products:
- SIRT6 can undergo intramolecular mono-ADP-ribosylation utilizing NAD+ as a substrate, i.e. mono-ADP-ribosylation. SIRT6 also performs ADP-ribosyl transferase activity on other protein substrates, overview. Weak deacetylase activity of SIRT6 in vitro; Homo sapiens [Chang 2020]
- SIRT6 can undergo intramolecular mono-ADP-ribosylation utilizing NAD+ as a substrate. Purified mouse SIRT6 successfully catalyzes the transfer of radiolabel from [32P]NAD+ onto itself, i.e. mono-ADP-ribosylation. also performs ADP-ribosyl transferase activity on other protein substrates, overview. Weak deacetylase activity of SIRT6 in vitro; Mus musculus [Chang 2020]
- SIRT6 forms a complex with MutY homolog, apurinic/apyrimidinic-endonuclease 1, and 9-1-1 checkpoint clamp to maintain genomic and telomeric integrity. SIRT6 enhances the activities of MutY homolog, apurinic/apyrimidinic-endonuclease 1. Human MutY homolog and SIRT6 are efficiently recruited to confined oxidative DNA damage within transcriptionally active chromatin, but not in inactive chromatin; Mus musculus [Hwang 2015]
- Sirt6 prefers long chain fatty acyl groups. Low deacetylase activity on histone H3 K9 and histone H3 K56. Selectivity for peptide sequence is not high; Homo sapiens [Jiang 2013]
- Sirt6-dependent deacetylation of H3K18 and H3K9 in a histone protein preparation and in HeLa nucleosomes; Homo sapiens [You 2017]
- a myristoyl peptide and a palmitoyl peptide are incubated with sirtuin6. Sirtuin6 exhibits both SIRT6 deacetylase and deacylase activities, cf. EC 2.3.1.286; Homo sapiens [Sociali 2019b]
- insignificant activity with SKEYFS(N6-succinyl)KQK; Archaeoglobus fulgidus [Fischer 2012]
- no activity with KGLGKGGA(N6-succinyl)KRHRKW; Archaeoglobus fulgidus [Ringel 2014]
- no or very low activity with QTAR(N6-acetyl)KSTGG, QTAR(N6-propionyl)KSTGG, QTAR(N6-succinyl)KSTGG, QTAR(N6-butyryl)KSTGG, QTAR(N6-crotonyl)KSTGG; Homo sapiens [Feldman 2013]
- NAD+ + [histone 3]-N6-acetyl-L-lysine9 -> nicotinamide + [histone 3]-L-lysine + 2'-O-acetyl-ADP ribose; Homo sapiens [Rahnasto-Rilla 2016]
- NAD+ + [histone H3 peptide]-N6-acetyl-L-lysine -> nicotinamide + [histone H3 peptide]-L-lysine + 2'-O-acetyl-ADP-ribose; Homo sapiens [Jiang 2013]
- NAD+ + [histone H3 peptide]-N6-acetyl-L-lysine -> nicotinamide + [histone H3 peptide]-L-lysine + 2'-O-acetyl-ADP-ribose (the enzyme catalyzes the hydrolysis of medium and long chain fatty acyl groups from lysine residues more efficiently than the hydrolysis of acetyl groups); Plasmodium falciparum, Plasmodium falciparum isolate 3D7 [Zhu 2012]
- NAD+ + [histone H3 peptide]-N6-butyryl-L-lysine -> nicotinamide + [histone H3 peptide]-L-lysine + 2'-O-butyryl-ADP-ribose; Homo sapiens [Jiang 2013]
- NAD+ + [histone H3 peptide]-N6-butyryl-L-lysine -> nicotinamide + [histone H3 peptide]-L-lysine + 2'-O-butyryl-ADP-ribose (the enzyme catalyzes the hydrolysis of medium and long chain fatty acyl groups from lysine residues more efficiently than the hydrolysis of acetyl groups); Plasmodium falciparum, Plasmodium falciparum isolate 3D7 [Zhu 2012]
- NAD+ + [histone H3 peptide]-N6-myristoyl-L-lysine -> nicotinamide + [histone H3 peptide]-L-lysine + 2'-O-myristoyl-ADP-ribose; Homo sapiens [Jiang 2013]
- NAD+ + [histone H3 peptide]-N6-myristoyl-L-lysine -> nicotinamide + [histone H3 peptide]-L-lysine + 2'-O-myristoyl-ADP-ribose (the enzyme catalyzes the hydrolysis of medium and long chain fatty acyl groups from lysine residues more efficiently than the hydrolysis of acetyl groups); Plasmodium falciparum, Plasmodium falciparum isolate 3D7 [Zhu 2012]
- NAD+ + [histone H3 peptide]-N6-octanoyl-L-lysine -> nicotinamide + [histone H3 peptide]-L-lysine + 2'-O-octanoyl-ADP-ribose; Homo sapiens [Jiang 2013]
- NAD+ + [histone H3 peptide]-N6-octanoyl-L-lysine -> nicotinamide + [histone H3 peptide]-L-lysine + 2'-O-octanoyl-ADP-ribose (the enzyme catalyzes the hydrolysis of medium and long chain fatty acyl groups from lysine residues more efficiently than the hydrolysis of acetyl groups); Plasmodium falciparum, Plasmodium falciparum isolate 3D7 [Zhu 2012]
- NAD+ + [histone H3 peptide]-N6-palmitoyl-L-lysine -> nicotinamide + [histone H3 peptide]-L-lysine + 2'-O-palmitoyl-ADP-ribose; Homo sapiens [Jiang 2013]
- NAD+ + [histone H3]-N6-acetyl-L-lysine -> nicotinamide + [histone H3]-L-lysine + 2'-O-acetyl-ADP ribose; Homo sapiens [Hu 2015]
- NAD+ + [histone H3]-N6-acetyl-L-lysine -> nicotinamide + [histone H3]-L-lysine + 2'-O-acetyl-ADP-ribose; Plasmodium falciparum, Plasmodium falciparum isolate 3D7 [Merrick 2007]
- NAD+ + [histone H3]-N6-acetyl-L-lysine -> nicotinamide + [histone H3]-L-lysine + 2'-O-acetyl-ADP-ribose (the enzyme deacetylates histones H3 and H4 when they are packaged as nucleosomes, but not as free histones); Homo sapiens [Gil 2013]
- NAD+ + [histone H3]-N6-acetyl-L-lysine9 -> nicotinamide + [histone H3]-L-lysine + 2'-O-acetyl-ADP ribose; Homo sapiens [Zhang 2016]
- NAD+ + [histone H3]-N6-myristoyl-L-lysine -> nicotinamide + [histone H3]-L-lysine + 2'-O-myristoyl-ADP ribose; Homo sapiens [Zhang 2016]
- NAD+ + [histone H3]-N6-palmitoyl-L-lysine -> nicotinamide + [histone H3]-L-lysine + 2'-O-palmitoyl-ADP ribose; Homo sapiens [Zhang 2016]
- NAD+ + [histone H4]-N6-acetyl-L-lysine -> nicotinamide + [histone H4]-L-lysine + 2'-O-acetyl-ADP-ribose; Plasmodium falciparum, Plasmodium falciparum isolate 3D7 [Merrick 2007]
- NAD+ + [histone H4]-N6-acetyl-L-lysine -> nicotinamide + [histone H4]-L-lysine + 2'-O-acetyl-ADP-ribose (the enzyme deacetylates histones H3 and H4 when they are packaged as nucleosomes, but not as free histones); Homo sapiens [Gil 2013]
- NAD+ + [synthetic tumor necrosis factor alpha peptide]-N6-myristoyl-L-lysine19 -> nicotinamide + [synthetic tumor necrosis factor alpha peptide]-L-lysine19 + 2'-O-myristoyl-ADP-ribose; Homo sapiens [Jiang 2013]
- NAD+ + [synthetic tumor necrosis factor alpha peptide]-N6-myristoyl-L-lysine20 -> nicotinamide + [synthetic tumor necrosis factor alpha peptide]-L-lysine20 + 2'-O-myristoyl-ADP-ribose; Homo sapiens [Jiang 2013]
- NAD+ + [tumor necrosis factor alpha]-N6-myristoyl-L-lysine -> nicotinamide + [tumor necrosis factor alpha]-L-lysine + 2'-O-myristoyl-ADP-ribose; Homo sapiens [Jiang 2013]
- NAD+ + [tumor necrosis factor-alpha]-N6-acetyl-L-lysine9 -> nicotinamide + [tumor necrosis factor-alpha]-L-lysine + 2'-O-acetyl-ADP ribose; Homo sapiens [Zhang 2016]
- NAD+ + Ac-AK(N6-acetyl)K-7-amido-4-methylcoumarin -> nicotinamide + Ac-AKK-7-amido-4-methylcoumarin + 2'-O-acetyl-ADP-ribose (the substrate is based on the human tumour suppressor protein p53); Homo sapiens [Kokkonen 2014]
- NAD+ + Ac-HK(N6-acetyl)K-7-amido-4-methylcoumarin -> nicotinamide + Ac-HKK-7-amido-4-methylcoumarin + 2'-O-acetyl-ADP-ribose (the substrate is based on the human tumour suppressor protein p53); Homo sapiens [Kokkonen 2014]
- NAD+ + Ac-RHK(N6-acetyl)K-7-amido-4-methylcoumarin -> nicotinamide + Ac-RHKK-7-amido-4-methylcoumarin + 2'-O-acetyl-ADP-ribose (the substrate is based on the amino acids 379-382 of the human tumour suppressor protein p53); Homo sapiens [Kokkonen 2014]
- NAD+ + Ac-RYQ(N6-acetyl)K-7-amido-4-methylcoumarin -> nicotinamide + Ac-RYQK-7-amido-4-methylcoumarin + 2'-O-acetyl-ADP-ribose (the peptide substrate mimics the biological deacetylation site of histone H3 K56); Homo sapiens [Kokkonen 2014]
- NAD+ + Ac-TAR(N6-acetyl)K-7-amido-4-methylcoumarin -> nicotinamide + Ac-TARK-7-amido-4-methylcoumarin + 2'-O-acetyl-ADP-ribose (the peptide substrate mimics the biological deacetylation site of histone H3 K9); Homo sapiens [Kokkonen 2014]
- NAD+ + KGLGKGGA(N6-acetyl)KRHRKW -> nicotinamide + KGLGKGGAKRHRKW + 2'-O-acetyl-ADP-ribose (the enzyme shows increased reaction velocity with increasing acyl chain length. As compared to its deacetylating activity, Sir2Af2 depropionylates, debutyrylates, and demyristoylates a peptide of the same sequence at 1.5-, 1.9-, and 3.4-fold higher rates, respectively); Archaeoglobus fulgidus [Ringel 2014]
- NAD+ + KGLGKGGA(N6-butyryl)KRHRKW -> nicotinamide + KGLGKGGAKRHRKW + 2'-O-butyryl-ADP-ribose (the enzyme shows increased reaction velocity with increasing acyl chain length. As compared to its deacetylating activity, Sir2Af2 depropionylates, debutyrylates, and demyristoylates a peptide of the same sequence at 1.5-, 1.9-, and 3.4-fold higher rates, respectively); Archaeoglobus fulgidus [Ringel 2014]
- NAD+ + KGLGKGGA(N6-myristoyl)KRHRKW -> nicotinamide + KGLGKGGAKRHRKW + 2'-O-myristoyl-ADP-ribose (the enzyme shows increased reaction velocity with increasing acyl chain length. As compared to its deacetylating activity, Sir2Af2 depropionylates, debutyrylates, and demyristoylates a peptide of the same sequence at 1.5-, 1.9-, and 3.4-fold higher rates, respectively); Archaeoglobus fulgidus [Ringel 2014]
- NAD+ + KGLGKGGA(N6-propionyl)KRHRKW -> nicotinamide + KGLGKGGAKRHRKW + 2'-O-propionyl-ADP-ribose (the enzyme shows increased reaction velocity with increasing acyl chain length. As compared to its deacetylating activity, Sir2Af2 depropionylates, debutyrylates, and demyristoylates a peptide of the same sequence at 1.5-, 1.9-, and 3.4-fold higher rates, respectively); Archaeoglobus fulgidus [Ringel 2014]
- NAD+ + QTAR(N6-decanoyl)KSTGG -> nicotinamide + QTARKSTGG + 2'-O-decanoyl-ADP-ribose; Homo sapiens [Feldman 2013]
- NAD+ + QTAR(N6-decanoyl)KSTGG -> nicotinamide + QTARKSTGG + 2'-O-decanoyl-ADP-ribose (myristoylated histone H3 peptide, about 60% compared to the activity with the decanoylated peptide); Homo sapiens [Feldman 2013]
- NAD+ + QTAR(N6-dodecanoyl)KSTGG -> nicotinamide + QTARKSTGG + 2'-O-dodecanoyl-ADP-ribose (dodecanoylated histone H3 peptide, about 60% compared to the activity with the decanoylated peptide); Homo sapiens [Feldman 2013]
- NAD+ + QTAR(N6-hexanoyl)KSTGG -> nicotinamide + QTARKSTGG + 2'-O-hexanoyl-ADP-ribose (hexanoylated histone H3 peptide, about 20% compared to the activity with the decanoylated peptide); Homo sapiens [Feldman 2013]
- NAD+ + QTAR(N6-octanoyl)KSTGG -> nicotinamide + QTARKSTGG + 2'-O-octanoyl-ADP-ribose (octanoylated histone H3 peptide, about 50% compared to the activity with the decanoylated peptide); Homo sapiens [Feldman 2013]
- NAD+ + SKEYFS(N6-acetyl)KQK -> nicotinamide + SKEYFSKQK + 2'-O-acetyl-ADP-ribose; Archaeoglobus fulgidus [Fischer 2012]

Cofactors:
- NAD+; Homo sapiens, Bos taurus, Mus musculus [You 2017, Hong 2020, Sun 2019, Pan 2016, Jin 2020, Sociali 2019a, Harlan 2019, Garcia-Peterson 2017, Ferrer 2018, You 2018, Cai 2020, Han 2019, Sociali 2019b, Hu 2018, Chang 2020, Samant 2017, Gao 2018]
- NAD+ (dependent on); Homo sapiens, Mus musculus, Rattus norvegicus [Cea 2016, Hwang 2015, Feng 2015, Rahnasto-Rilla 2016, Zhang 2015, Hu 2015, Etchegaray 2015, Zhang 2016, Tasselli 2016, Liu 2016, Tian 2015]
- NAD+ dependent on; Mus musculus [Maksin-Matveev 2015]

Metals and ions:
- Mg2+ (required); Homo sapiens [Klein 2020]

Activators (+):
- binding of free fatty acids to SIRT6 significantly enhances SIRT6's in vitro histone deacetylase activity; Mus musculus [Chang 2020]
- binding of free fatty acids to SIRT6 significantly enhances SIRT6's in vitro histone deacetylase activity. Given Sirt6 critical roles in multiple molecular pathways, including DNA repair, telomere maintenance, glycolysis, gluconeogenesis, lipid metabolism, inflammation, and tumor suppression, it is clear that attempts to enhance the activity of SIRT6 could provide therapeutic benefits, development of SIRT6 activators, overview; Homo sapiens [Chang 2020]
- screening for SIRT6 activator small molecules, dose-response and Michaelis-Menten parameters of activation by the SIRT6 activators, overview. Structure-activity relationship analysis yields activators with improved potency and selectivity for SIRT6. Enzyme residue Arg65 is critical for activation by facilitating a conformational step that initiates chemical catalysis. Arg65 mediates a conformational change after substrate binding and that the rate of this change is enhanced by small-molecule activation of deacetylation and during demyristoylation; Homo sapiens [Klein 2020]
- structural basis of sirtuin 6 activation by synthetic small molecules, overview. Synthesis and screening of pyrrolo[1,2-a]quinoxaline derivatives, yielding synthetic Sirt6 activators performing direct, substrate-independent compound binding to the Sirt6 catalytic core and potent activation of Sirt6-dependent deacetylation of peptide substrates and complete nucleosomes. Crystal structures of Sirt6/activator complexes reveal that the compounds bind to a Sirt6-specific acyl channel pocket and identify key interactions. Weak and possibly non-specific activating effects are also reported for the plant metabolite fatty acids (Sirt6). Preparation of the 4-substituited-4,5-dihydropyrrolo[1,2-a]quinoxalines and 4-substituited-pyrrolo[1,2-a]quinoxalines. Sirt6 activator-binding site and mechanism, microscale thermophoresis binding experiments, overview; Homo sapiens [You 2017]
- the enzyme activity is not stimulated by N-stearoylethanolamine and N-arachidonoylethanolamine; Homo sapiens [Rahnasto-Rilla 2016]
- the enzyme is unaffected by the activators isonicotinamide and resveratrol; Plasmodium falciparum [Merrick 2007]
- 1-(5-((3-(trifluoromethyl)phenyl)sulfonyl)-4,5-dihydropyrrolo[1,2-a]quinoxalin-4-yl)naphthalen-2-ol; Homo sapiens [You 2017]
- 2-(3-chloro-(4-benzamido)phenyl)-1,3-dioxoisoindoline-5-carboxylic acid (i.e. CL-5A); Homo sapiens [Klein 2020]
- 2-(3-chloro-4-(2,4,6-trichloro-N-(2,4,6-trichlorobenzoyl)benzamido)phenyl)-1,3-dioxoisoindoline-5-carboxylic acid (i.e. CL5D, SIRT6 displays ordered binding and CL5D does not improve H3K9ac binding); Homo sapiens [Klein 2020]
- 2-(3-chloro-4-(2,4-dichlorobenzamido)phenyl)-1,3-dioxoisoindoline-5-carboxylic acid (i.e. CL-4); Homo sapiens [Klein 2020]
- 2-(3-chloro-4-(4-chlorobenzamido)phenyl)-1,3-dioxoisoindoline-5-carboxylic acid (i.e. CL-5B); Homo sapiens [Klein 2020]
- 2-(4-benzamidophenyl)-1,3-dioxoisoindoline-5-carboxylic acid (i.e. CL-5); Homo sapiens [Klein 2020]
- 2-fluoropalmitic acid; Homo sapiens [Klein 2020]
- 4-(pyridin-2-yl)-4,5-dihydropyrrolo[1,2-a]quinoxaline; Homo sapiens [You 2017]
- 4-(pyridin-2-yl)pyrrolo[1,2-a]quinoxaline; Homo sapiens [You 2017]
- 4-(pyridin-3-yl)-4,5-dihydropyrrolo[1,2-a]quinoxaline; Homo sapiens [You 2017]
- 4-(pyridin-3-yl)-5-((3-(trifluoromethyl)phenyl)sulfonyl)-4,5-dihydropyrrolo[1,2-a]quinoxaline; Homo sapiens [You 2017]
- 4-(pyridin-3-yl)pyrrolo[1,2-a]quinoxaline; Homo sapiens [You 2017]
- 4-(pyridin-4-yl)pyrrolo[1,2-a]quinoxaline; Homo sapiens [You 2017]
- 4-phenylpyrrolo[1,2-a]quinoxaline; Homo sapiens [You 2017]
- arachidonic acid; Homo sapiens [Klein 2020]
- arotinoid acid (i.e. TTNPB); Homo sapiens [Klein 2020]
- eicosatrienoic acid; Homo sapiens [Klein 2020]
- L-NASPA; Homo sapiens [Klein 2020]
- linoleic acid (EC50 value of 0.089 mM); Homo sapiens [Rahnasto-Rilla 2016]
- luteolin (EC50 value of 0.27 mM); Homo sapiens [Rahnasto-Rilla 2016]
- lysophosphatidic acid (highly activating); Homo sapiens [Klein 2020]
- mead acid; Homo sapiens [Klein 2020]
- N-(alpha-linolenoyl)ethanolamine; Homo sapiens [Rahnasto-Rilla 2016]
- N-(gama-linolenoyl)ethanolamine; Homo sapiens [Rahnasto-Rilla 2016]
- N-linoleoylethanolamine; Homo sapiens [Rahnasto-Rilla 2016]
- N-linoleoylglycine; Homo sapiens [Klein 2020]
- N-myristoylethanolamine; Homo sapiens [Rahnasto-Rilla 2016]
- N-myristoylethanolamine (EC50 value of 0.0075 mM); Homo sapiens [Rahnasto-Rilla 2016]
- N-oleoylethanolamine (strongest activator with EC50 value of 0.0031 mM); Homo sapiens [Rahnasto-Rilla 2016]
- N-palmitoleoylethanolamine; Homo sapiens [Rahnasto-Rilla 2016]
- N-palmitoylethanolamine; Homo sapiens [Rahnasto-Rilla 2016]
- oleic acid (EC50 value of 0.23 mM); Homo sapiens [Rahnasto-Rilla 2016]
- phenyl(4-phenylpyrrolo[1,2-a]quinoxalin-5(4H)-yl)methanone; Homo sapiens [You 2017]
- quercetin (EC50 value of 0.99 mM); Homo sapiens [Rahnasto-Rilla 2016]

References:
[Zhu 2012] Zhu, A.Y.; Zhou, Y.; Khan, S.; Deitsch, K.W.; Hao, Q.; Lin, H. Plasmodium falciparum Sir2A preferentially hydrolyzes medium and long chain fatty acyl lysine (2012), ACS Chem. Biol., 7, 155-159.
[Chen 2014] Chen, X.; Hao, B.; Liu, Y.; Dai, D.; Han, G.; Li, Y.; Wu, X.; Zhou, X.; Yue, Z.; Wang, L.; Cao, Y.; Liu, J. The histone deacetylase SIRT6 suppresses the expression of the RNA-binding protein PCBP2 in glioma (2014), Biochem. Biophys. Res. Commun., 446, 364-369.
[Liu 2014] Liu, R.; Liu, H.; Ha, Y.; Tilton, R.G.; Zhang, W. Oxidative stress induces endothelial cell senescence via downregulation of Sirt6 (2014), Biomed Res. Int., 2014, 902842.
[Ming 2014] Ming, M.; Han, W.; Zhao, B.; Sundaresan, N.R.; Deng, C.X.; Gupta, M.P.; He, Y.Y. SIRT6 promotes COX-2 expression and acts as an oncogene in skin cancer (2014), Cancer Res., 74, 5925-5933.
[Merrick 2007] Merrick, C.J.; Duraisingh, M.T. Plasmodium falciparum Sir2: an unusual sirtuin with dual histone deacetylase and ADP-ribosyltransferase activity (2007), Eukaryot. Cell, 6, 2081-291.
[Kokkonen 2014] Kokkonen, P.; Rahnasto-Rilla, M.; Mellini, P.; Jarho, E.; Lahtela-Kakkonen, M.; Kokkola, T. Studying SIRT6 regulation using H3K56 based substrate and small molecules (2014), Eur. J. Pharm. Sci., 63, 71-76.
[Wu 2014] Wu, M.; Dickinson, S.I.; Wang, X.; Zhang, J. Expression and function of SIRT6 in muscle invasive urothelial carcinoma of the bladder (2014), Int. J. Clin. Exp. Pathol., 7, 6504-6513.
[Pan 2011] Pan, P.W.; Feldman, J.L.; Devries, M.K.; Dong, A.; Edwards, A.M.; Denu, J.M. Structure and biochemical functions of SIRT6 (2011), J. Biol. Chem., 286, 14575-14587.
[Feldman 2013] Feldman, J.L.; Baeza, J.; Denu, J.M. Activation of the protein deacetylase SIRT6 by long-chain fatty acids and widespread deacylation by mammalian sirtuins (2013), J. Biol. Chem., 288, 31350-31356.
[Jedrusik-Bode 2013] Jedrusik-Bode, M.; Studencka, M.; Smolka, C.; Baumann, T.; Schmidt, H.; Kampf, J.; Paap, F.; Martin, S.; Tazi, J.; Müller, K.M.; Krüger, M.; Braun, T.; Bober, E. The sirtuin SIRT6 regulates stress granule formation in C. elegans and mammals (2013), J. Cell Sci., 126, 5166-5177.
[Avalos 2005] Avalos, J.L.; Bever, K.M.; Wolberger, C. Mechanism of sirtuin inhibition by nicotinamide: altering the NAD(+) cosubstrate specificity of a Sir2 enzyme (2005), Mol. Cell, 17, 855-868.
[Jiang 2013] Jiang, H.; Khan, S.; Wang, Y.; Charron, G.; He, B.; Sebastian, C.; Du, J.; Kim, R.; Ge, E.; Mostoslavsky, R.; Hang, H.C.; Hao, Q.; Lin, H. SIRT6 regulates TNF-alpha secretion through hydrolysis of long-chain fatty acyl lysine (2013), Nature, 496, 110-113.
[Cardinale 2015] Cardinale, A.; de Stefano, M.C.; Mollinari, C.; Racaniello, M.; Garaci, E.; Merlo, D. Biochemical characterization of sirtuin 6 in the brain and its involvement in oxidative stress response (2015), Neurochem. Res., 40, 59-69.
[Gil 2013] Gil, R.; Barth, S.; Kanfi, Y.; Cohen, H.Y. SIRT6 exhibits nucleosome-dependent deacetylase activity (2013), Nucleic Acids Res., 41, 8537-8545.
[Ardestani 2012] Ardestani, P.M.; Liang, F. Sub-cellular localization, expression and functions of Sirt6 during the cell cycle in HeLa cells (2012), Nucleus, 3, 442-451.
[Fischer 2012] Fischer, F.; Gertz, M.; Suenkel, B.; Lakshminarasimhan, M.; Schutkowski, M.; Steegborn, C. Sirt5 deacylation activities show differential sensitivities to nicotinamide inhibition (2012), PLoS One, 7, e45098.
[Silberman 2014] Silberman, D.M.; Ross, K.; Sande, P.H.; Kubota, S.; Ramaswamy, S.; Apte, R.S.; Mostoslavsky, R.; PLoS One 9, e98831 (2014) SIRT6 is required for normal retinal function
[Ringel 2014] Ringel, A.E.; Roman, C.; Wolberger, C. Alternate deacylating specificities of the archaeal sirtuins Sir2Af1 and Sir2Af2 (2014), Protein Sci., 23, 1686-1697.
[Piao 2013] Piao, J.; Tsuji, K.; Ochi, H.; Iwata, M.; Koga, D.; Okawa, A.; Morita, S.; Takeda, S.; Asou, Y. Sirt6 regulates postnatal growth plate differentiation and proliferation via Ihh signaling (2013), Sci. Rep., 3, 3022.
[Cea 2016] Cea, M.; Cagnetta, A.; Adamia, S.; Acharya, C.; Tai, Y.T.; Fulciniti, M.; Ohguchi, H.; Munshi, A.; Acharya, P.; Bhasin, M.K.; Zhong, L.; Carrasco, R.; Monacelli, F.; Ballestrero, A.; Richardson, P.; Gobbi, M.; Lemoli, R.M.; Munshi, N.; Hideshima, T.; Nencioni, A.; Chauhan, D.; Anderson, K.C. Evidence for a role of the histone deacetylase SIRT6 in DNA damage response of multiple myeloma cells (2016), Blood, 127, 1138-1150.
[Hwang 2015] Hwang, B.J.; Jin, J.; Gao, Y.; Shi, G.; Madabushi, A.; Yan, A.; Guan, X.; Zalzman, M.; Nakajima, S.; Lan, L.; Lu, A.L. SIRT6 protein deacetylase interacts with MYH DNA glycosylase, APE1 endonuclease, and Rad9-Rad1-Hus1 checkpoint clamp (2015), BMC Mol. Biol., 16, 12.
[Feng 2015] Feng, X.X.; Luo, J.; Liu, M.; Yan, W.; Zhou, Z.Z.; Xia, Y.J.; Tu, W.; Li, P.Y.; Feng, Z.H.; Tian, D.A. Sirtuin 6 promotes transforming growth factor-beta1/H2O2/HOCl-mediated enhancement of hepatocellular carcinoma cell tumorigenicity by suppressing cellular senescence (2015), Cancer Sci., 106, 559-566.
[Rahnasto-Rilla 2016] Rahnasto-Rilla, M.; Kokkola, T.; Jarho, E.; Lahtela-Kakkonen, M.; Moaddel, R. N-acylethanolamines bind to SIRT6 (2016), ChemBioChem, 17, 77-81.
[Zhang 2015] Zhang, J.; Yin, X.J.; Xu, C.J.; Ning, Y.X.; Chen, M.; Zhang, H.; Chen, S.F.; Yao, L.Q. The histone deacetylase SIRT6 inhibits ovarian cancer cell proliferation via down-regulation of Notch 3 expression (2015), Eur. Rev. Med. Pharmacol. Sci., 19, 818-824.
[Maksin-Matveev 2015] Maksin-Matveev, A.; Kanfi, Y.; Hochhauser, E.; Isak, A.; Cohen, H.Y.; Shainberg, A. Sirtuin 6 protects the heart from hypoxic damage (2015), Exp. Cell Res., 330, 81-90.
[Hu 2015] Hu, S.; Liu, H.; Ha, Y.; Luo, X.; Motamedi, M.; Gupta, M.P.; Ma, J.X.; Tilton, R.G.; Zhang, W. Posttranslational modification of Sirt6 activity by peroxynitrite (2015), Free Radic. Biol. Med., 79, 176-185.
[Etchegaray 2015] Etchegaray, J.P.; Chavez, L.; Huang, Y.; Ross, K.N.; Choi, J.; Martinez-Pastor, B.; Walsh, R.M.; Sommer, C.A.; Lienhard, M.; Gladden, A.; Kugel, S.; Silberman, D.M.; Ramaswamy, S.; Mostoslavsky, G.; Hochedlinger, K.; Goren, A.; Rao, A.; Mostoslavsky, R. The histone deacetylase SIRT6 controls embryonic stem cell fate via TET-mediated production of 5-hydroxymethylcytosine (2015), Nat. Cell Biol., 17, 545-557.
[Zhang 2016] Zhang, X.; Khan, S.; Jiang, H.; Antonyak, M.A.; Chen, X.; Spiegelman, N.A.; Shrimp, J.H.; Cerione, R.A.; Lin, H. Identifying the functional contribution of the defatty-acylase activity of SIRT6 (2016), Nat. Chem. Biol., 12, 614-620.
[Tasselli 2016] Tasselli, L.; Xi, Y.; Zheng, W.; Tennen, R.I.; Odrowaz, Z.; Simeoni, F.; Li, W.; Chua, K.F. SIRT6 deacetylates H3K18Ac at pericentric chromatin to prevent mitotic errors and cellular senescence (2016), Nat. Struct. Mol. Biol., 23, 434-440.
[Liu 2016] Liu, J.; Zheng, W. Cyclic peptide-based potent human SIRT6 inhibitors (2016), Org. Biomol. Chem., 14, 5928-5935.
[Tian 2015] Tian, K.; Liu, Z.; Wang, J.; Xu, S.; You, T.; Liu, P. Sirtuin-6 inhibits cardiac fibroblasts differentiation into myofibroblasts via inactivation of nuclear factor kappaB signaling (2015), Transl. Res., 165, 374-386.
[Cui 2017] Cui, X.; Yao, L.; Yang, X.; Gao, Y.; Fang, F.; Zhang, J.; Wang, Q.; Chang, Y. SIRT6 regulates metabolic homeostasis in skeletal muscle through activation of AMPK (2017), Am. J. Physiol. Endocrinol. Metab., 313, E493-E505 .
[You 2017] You, W.; Rotili, D.; Li, T.M.; Kambach, C.; Meleshin, M.; Schutkowski, M.; Chua, K.F.; Mai, A.; Steegborn, C. Structural basis of sirtuin 6 activation by synthetic small molecules (2017), Angew. Chem. Int. Ed. Engl., 56, 1007-1011 .
[Hong 2020] Hong, J.; Mei, C.; Abbas Raza, S.; Khan, R.; Cheng, G.; Zan, L. SIRT6 cooperates with SIRT5 to regulate bovine preadipocyte differentiation and lipid metabolism via the AMPKalpha signaling pathway (2020), Arch. Biochem. Biophys., 681, 108260 .
[Sun 2019] Sun, S.; Liu, Z.; Feng, Y.; Shi, L.; Cao, X.; Cai, Y.; Liu, B. Sirt6 deacetylase activity regulates circadian rhythms via Per2 (2019), Biochem. Biophys. Res. Commun., 511, 234-238 .
[Kaluski 2017] Kaluski, S.; Portillo, M.; Besnard, A.; Stein, D.; Einav, M.; Zhong, L.; Ueberham, U.; Arendt, T.; Mostoslavsky, R.; Sahay, A.; Toiber, D. Neuroprotective functions for the histone deacetylase SIRT6 (2017), Cell Rep., 18, 3052-3062 .
[Pan 2016] Pan, H.; Guan, Di; Liu, X.; Li, J.; Wang, L.; Wu5, J.; Zhou1, J.; Zhang, W.; Ren, R.; Zhang, W.; Li, Y.; Yang, J.; Hao, Y.; Yuan, T.; Yuan, G.; Wang, H.; Ju, Z.; Mao, Z.; Li, J.; Qu, J.; Tang, F.; Liu, G.-H. SIRT6 safeguards human mesenchymal stem cells from oxidative stress by coactivating NRF2 (2016), Cell Res., 26, 190-205 .
[Jin 2020] Jin, Z.; Xiao, Y.; Yao, F.; Wang, B.; Zheng, Z.; Gao, H.; Lv, X.; Chen, L.; He, Y.; Wang, W.; Lin, R. SIRT6 inhibits cholesterol crystal-induced vascular endothelial dysfunction via Nrf2 activation (2020), Exp. Cell Res., 387, 111744 .
[Sociali 2019a] Sociali, G.; Grozio, A.; Caffa, I.; Schuster, S.; Becherini, P.; Damonte, P.; Sturla, L.; Fresia, C.; Passalacqua, M.; Mazzola, F.; Raffaelli, N.; Garten, A.; Kiess, W.; Cea, M.; Nencioni, A.; Bruzzone, S. SIRT6 deacetylase activity regulates NAMPT activity and NAD(P)(H) pools in cancer cells (2019), FASEB J., 33, 3704-3717 .
[Harlan 2019] Harlan, B.; Pehar, M.; Killoy, K.; Vargas, M. Enhanced SIRT6 activity abrogates the neurotoxic phenotype of astrocytes expressing ALS-linked mutant SOD1 (2019), FASEB J., 33, 7084-7091 .
[Garcia-Peterson 2017] Garcia-Peterson, L.; Ndiaye, M.; Singh, C.; Chhabra, G.; Huang, W.; Ahmad, N. SIRT6 histone deacetylase functions as a potential oncogene in human melanoma (2017), Genes Cancer, 8, 701-712 .
[Ferrer 2018] Ferrer, C.; Alders, M.; Postma, A.; Park, S.; Klein, M.; Cetinbas, M.; Pajkrt, E.; Glas, A.; van Koningsbruggen, S.; Christoffels, V.; Mannens, M.; Knegt, L.; Etchegaray, J.; Sadreyev, R.; Denu, J.; Mostoslavsky, G.; van Maarle, M.; Mostoslavsky, R. An inactivating mutation in the histone deacetylase SIRT6 causes human perinatal lethality (2018), Genes Dev., 32, 373-388 .
[Fan 2019] Fan, Y.; Yang, Q.; Yang, Y.; Gao, Z.; Ma, Y.; Zhang, L.; Liang, W.; Ding, G. Sirt6 suppresses high glucose-induced mitochondrial dysfunction and apoptosis in podocytes through AMPK activation (2019), Int. J. Biol. Sci., 15, 701-713 .
[Klein 2020] Klein, M.A.; Liu, C.; Kuznetsov, V.I.; Feltenberger, J.B.; Tang, W.; Denu, J.M. Mechanism of activation for the sirtuin 6 protein deacylase (2020), J. Biol. Chem., 295, 1385-1399 .
[Zhang 2019] Zhang, Q.; Tu, W.; Tian, K.; Han, L.; Wang, Q.; Chen, P.; Zhou, X. Sirtuin 6 inhibits myofibroblast differentiation via inactivating transforming growth factor-beta1/Smad2 and nuclear factor-kappaB signaling pathways in human fetal lung fibroblasts (2019), J. Cell. Biochem., 120, 93-104 .
[You 2018] You, W.; Steegborn, C. Structural basis of sirtuin 6 inhibition by the hydroxamate trichostatin A implications for protein deacylase drug development (2018), J. Med. Chem., 61, 10922-10928 .
[Cai 2020] Cai, J.; Liu, Z.; Huang, X.; Shu, S.; Hu, X.; Zheng, M.; Tang, C.; Liu, Y.; Chen, G.; Sun, L.; Liu, H.; Liu, F.; Cheng, J.; Dong, Z. The deacetylase sirtuin 6 protects against kidney fibrosis by epigenetically blocking beta-catenin targetgene expression (2020), Kidney Int., 97, 106-118 .
[Han 2019] Han, L.; Jia, L.; Wu, F.; Huang, C. Sirtuin6 (SIRT6) promotes the EMT of hepatocellular carcinoma by stimulating autophagic degradation of E-cadherin (2019), Mol. Cancer Res., 17, 2267-2280 .
[Sociali 2019b] Sociali, G.; Liessi, N.; Grozio, A.; Caffa, I.; Parenti, M.; Ravera, S.; Tasso, B.; Benzi, A.; Nencioni, A.; Del Rio, A.; Robina, I.; Millo, E.; Bruzzone, S. Differential modulation of SIRT6 deacetylase and deacylase activities by lysine-based small molecules (2019), Mol. Divers., 24, 655-671 .
[Hu 2018] Hu, J.; Deng, F.; Hu, X.; Zhang, W.; Zeng, X.; Tian, X. Histone deacetylase SIRT6 regulates chemosensitivity in liver cancer cells via modulation of FOXO3 activity (2018), Oncol. Rep., 40, 3635-3644 .
[Chang 2020] Chang, A.; Ferrer, C.; Mostoslavsky, R. SIRT6, a mammalian deacylase with multitasking abilities (2020), Physiol. Rev., 100, 145-169 .
[Samant 2017] Samant, S.; Kanwal, A.; Pillai, V.; Bao, R.; Gupta, M. The histone deacetylase SIRT6 blocks myostatin expression and development of muscle atrophy (2017), Sci. Rep., 7, 11744 .
[Gao 2018] Gao, Y.; Tan, J.; Jin, J.; Ma, H.; Chen, X.; Leger, B.; Xu, J.; Spagnol, S.; Dahl, K.; Levine, A.; Liu, Y.; Lan, L. SIRT6 facilitates directional telomere movement upon oxidative damage (2018), Sci. Rep., 8, 5407 .